Regulator: RET
Type: protein
Organism: Homo sapiens
Identifier: P07949
Protein name: Proto-oncogene tyrosine-protein kinase receptor Ret

Targets:
- RET up-regulates DOK1 by binding. PMID 12087092
- RET up-regulates DOK4 by binding. PMID 11470823
- RET up-regulates DOK5 by binding. PMID 11470823
- RET up-regulates DOK6 by binding. PMID 15286081
- RET up-regulates FRS2 by binding. PMID 11360177
- RET up-regulates GFRA1 by binding. PMID 10829012
- RET up-regulates GRB10 by binding. PMID 8631863
- RET up-regulates GRB7 by binding. PMID 8631863
- RET up-regulates SHC1 by binding. PMID 8183561
- RET up-regulates the activity of AFAP1L2 by phosphorylation at Tyr54. PMID 19060924
- RET up-regulates AKT (protein family) by phosphorylation at Tyr315. PMID 12242309, PMID 15994200
- RET up-regulates AKT1 by phosphorylation at Tyr315. PMID 15994200
- RET up-regulates ERK1/2 (protein family) by phosphorylation. PMID 16153436
- RET up-regulates Gbeta (protein family) by phosphorylation. PMID 16153436
- RET up-regulates MAPK1 by phosphorylation at Tyr187. PMID 16153436
- RET up-regulates MAPK14 by phosphorylation at Tyr182, Thr180. PMID 17126298, PMID 17548358, PMID 8622669, PMID 7535770
- RET up-regulates MAPK3 by phosphorylation at Tyr204. PMID 16153436
- RET up-regulates the activity of PDPK1 by phosphorylation at Tyr9. PMID 12738763
- RET up-regulates the activity of PRKDC by phosphorylation at Ser2056. PMID 26065416
- RET up-regulates PTK2 by phosphorylation at Tyr577, Tyr925, Tyr576. PMID 21454698
- RET up-regulates RET by phosphorylation at Tyr900, Tyr1062, Tyr1096, Tyr806, Tyr905, Tyr1015, Tyr981, Tyr1090, Tyr809. PMID 14711813, PMID 16928683, PMID 14981541
- RET up-regulates the activity of STAT1 by phosphorylation at Tyr701, Ser727. PMID 27994058
- RET down-regulates the activity of ATF4 by phosphorylation. PMID 25795775
- RET destabilizes ATF4 by phosphorylation at Thr114, Thr107, Thr119, Thr115. PMID 25795775
- RET acts, with unknown effect, on RET by phosphorylation at Tyr826, Tyr1029, Tyr687. PMID 8621380